Pathway figure: The biological activities of KM and its effects on the AGE-induced mitochondrial/cytochrome c-mediated apoptosis pathway in GMCs
Paper: Protective Effects of Kaempferitrin on Advanced Glycation End Products Induce Mesangial Cell Apoptosis and Oxidative Stress. Wenxian Jiang, et al. Int J Mol Sci. 2018 Nov;19(11):3334. PMC6274833, F9
Automatic matches of the figure's words to Homo sapiens gene names (unchecked): PARP6, PARP4, PARP15, PARP3, PARP11, PARP12, PARP8, TIPARP, PARP1, AGER, TNKS2, BCL2L1, PARP14, PARP16, BAX, PARP2, TNKS, PARP9, PARP10

Caption: Schematic representation of the biological activities of KM and its effects on the AGE-induced mitochondrial/cytochrome c-mediated apoptosis pathway in GMCs. The thick blue arrows represent the order of action, the thin blue arrows represent the effects of drug intervention, the black arrow represents the decrease in mitochondrial membrane potential, the light green dots represent the release of cytochrome c in mitochondria, and the different color is for differentiate between different parts and proteins in the cell.
